# HSD17B4 deficiency
KEGG variant 3295v1, Homo sapiens
Type: 
Gene: HSD17B4  hydroxysteroid 17-beta dehydrogenase 4

[Variations]
- mutations; OmimVar: 601860

[References]
- van Grunsven EG et al. Peroxisomal D-hydroxyacyl-CoA dehydrogenase deficiency: resolution of the enzyme defect and its molecular basis in bifunctional protein deficiency. Proc Natl Acad Sci U S A 95:2128-33 (1998) PMID:9482850
